A KEGG ortholog group

Pathways:
DNA replication (map03030)
Base excision repair (map03410)
Nucleotide excision repair (map03420)
Mismatch repair (map03430)

Functional classification:
KEGG Orthology (KO) > Brite Hierarchies > Protein families: genetic information processing > DNA replication proteins
KEGG Orthology (KO) > Brite Hierarchies > Protein families: genetic information processing > Chromosome and associated proteins
KEGG Orthology (KO) > Brite Hierarchies > Protein families: genetic information processing > DNA repair and recombination proteins
DNA replication proteins > Eukaryotic type > DNA Replication Elongation Factors > RFC (replication factor C)
DNA replication proteins > Eukaryotic type > DNA Replication Termination Factors > ELG1-RFC complex
Chromosome and associated proteins > Eukaryotic type > Sister chromatid cohesion proteins > CTF18-RFC complex
DNA repair and recombination proteins > Eukaryotic type > SSBR (single strand breaks repair) > MMR (mismatch excision repair) > RFC (replication factor C)
DNA repair and recombination proteins > Eukaryotic type > Check point factors > HRAD17(Rad24)-RFC complex

The ortholog described above: replication factor C subunit 3/5
KEGG ortholog K10756
Symbol: RFC3_5

Genes in model organisms:
Homo sapiens (human): RFC3, RFC5
Mus musculus (house mouse): Rfc3, Rfc5
Drosophila melanogaster (fruit fly): RfC3, RfC38
Caenorhabditis elegans (nematode): rfc-3, F44B9.8
Saccharomyces cerevisiae (budding yeast): RFC5, RFC3
Arabidopsis thaliana (thale cress): RFC3, EMB2775
Rattus norvegicus (rat): Rfc3, Rfc5
Danio rerio (zebrafish): rfc3, rfc5
Schizosaccharomyces pombe (fission yeast): rfc5, rfc3
Oryza sativa japonica (Japanese rice): OsRFC3, OsJ_12910, 4349480

References:
Mossi R et al. Replication factor C interacts with the C-terminal side of proliferating cell nuclear antigen. J Biol Chem 272:1769-76 (1997) PMID:8999859
Kim J et al. Contrasting effects of Elg1-RFC and Ctf18-RFC inactivation in the absence of fully functional RFC in fission yeast. Nucleic Acids Res 33:4078-89 (2005) doi:10.1093/nar/gki728
